Organism: Mus musculus
Source: miRTarBase
Content: experimentally tested microRNA to target interactions; genes are those of the organism named

Weak evidence from HITS-CLIP, PMID 19536157 (1):
- St3gal5 (ST3 beta-galactoside alpha-2,3-sialyltransferase 5)

Weak evidence from HITS-CLIP, PMID 21258322 (11):
Zmat3, Sco1, Pin1, Cenpl, Tgm3, Kctd12b, Rbm34, Zfp36l1, Cd93, Bbs1, Foxk1

Weak evidence from HITS-CLIP, PMID 23142080 (5):
- Nfia (nuclear factor I/A)
- St6galnac3 (ST6 (alpha-N-acetyl-neuraminyl-2,3-beta-galactosyl-1,3)-N-acetylgalactosaminide alpha-2,6-sialyltransferase 3)
- Ttn (titin)
- Vps9d1 (VPS9 domain containing 1)
- Zxdc (ZXD family zinc finger C)

Weak evidence from HITS-CLIP, PMID 23597149 (2):
Cep170b, Nwd1

microRNA: mmu-miR-5107-5p
